An enzyme

Reaction
- ent-sandaracopimaradiene + [reduced NADPH---hemoprotein reductase] + O2 = ent-sandaracopimaradien-3beta-ol + [oxidized NADPH---hemoprotein reductase] + H2O

Reactions in KEGG
- (+)-Sandaracopimaradiene + [Reduced NADPH---hemoprotein reductase] + Oxygen <=> ent-Sandaracopimaradien-3beta-ol + [Oxidized NADPH---hemoprotein reductase] + H2O (R11656)

Substrates
- ent-sandaracopimaradiene; [reduced NADPH---hemoprotein reductase]; O2

Products
- ent-sandaracopimaradien-3beta-ol; [oxidized NADPH---hemoprotein reductase]; H2O

Pathways
- Diterpenoid biosynthesis (map00904)
- Biosynthesis of secondary metabolites (map01110)

The enzyme described above: ent-sandaracopimaradiene 3-hydroxylase
EC 1.14.14.70
Class: Oxidoreductases > Acting on paired donors, with incorporation or reduction of molecular oxygen > With reduced flavin or flavoprotein as one donor, and incorporation of one atom of oxygen into the other donor
Systematic name: ent-sandaracopimaradiene,[reduced NADPH---hemoprotein reductase]:oxygen oxidoreductase (ent-sandaracopimaradien-3beta-ol-forming)
Also called: CYP701A; OsKOL4

Comment
- A cytochrome P-450 (heme-thiolate) protein isolated from Oryza sativa (rice). Participates in the pathway for the biosynthesis of oryzalexins, a group of related phytoalexins produced by rice. Can also use 9beta-pimara-7,15-diene as substrate (cf. EC 1.14.14.68, syn-pimaradiene 3-monooxygenase).

Orthologs
- ent-sandaracopimaradiene 3-hydroxylase / syn-pimaradiene 3-monooxygenase (CYP701A8, K21719)

History
- EC 1.14.14.70 created 2014 as EC 1.14.13.191, transferred 2018 to EC 1.14.14.70

References
- Wang Q et al. CYP701A8: a rice ent-kaurene oxidase paralog diverted to more specialized diterpenoid metabolism. Plant Physiol 158:1418-25 (2012) PMID:22247270
- Wu Y et al. Picking sides: distinct roles for CYP76M6 and CYP76M8 in rice oryzalexin biosynthesis. Biochem J 454:209-16 (2013) PMID:23795884
